Organism: Homo sapiens

Complexes listed under this subunit:
1. BIRC8 x6, [this subunit] x6 [PDB; PDB:1xb0, PDB:1xb1]
2. [this subunit] x2 [PDB; PDB:8e2j, PDB:6jx6, PDB:4tx5]
3. BIRC6 x2, [this subunit] x2 [PDB; PDB:8e2i, PDB:8auw, PDB:8ato]

Subunit: DIABLO